MNXR131007: reaction in the MetaNetX namespace

Reaction: L-Lysinyl-D-phenylalanine (MNXM168150) = L-Lysinyl-L-phenylalanine (MNXM168151)
Not balanced or not checked.
Compounds:
- L-Lysinyl-D-phenylalanine (MNXM168150; sabiorkM:27303)
- L-Lysinyl-L-phenylalanine (MNXM168151; sabiorkM:27302)
EC numbers: 5.1.1

The same reaction in each source database:
- SABIO-RK 12015: L-Lysinyl-L-phenylalanine = L-Lysinyl-D-phenylalanine
